Transcription factor: Tcf7l2 (transcription factor 7 like 2, T cell specific, HMG box)
Species: Mus musculus
Database: TRRUST v2
Content: regulatory links found by sentence-based text mining and checked by hand

Activated targets (3):
- Cd44 (CD44 antigen): PMID 10027409
- Cdx1 (caudal type homeobox 1): PMID 12446687
- Myod1 (myogenic differentiation 1): PMID 18948405
